Drug: Deferitrin (USAN/INN)
KEGG drug D08899

Properties
- Formula: C11H11NO4S
- Exact mass: 253.0409
- Mol weight: 253.28

Efficacy
- Antidote (iron), Chelating agent

Class
- Vitamin and mineral
- DG01692  Chelator
- DG01691  Iron chelator

Classification
- Drug groups > Vitamin and mineral > DG01692  Chelator > DG01691  Iron chelator

Comment
- Tridentate oral chelator intended for use in the primary treatment of iron overload resulting from transfusion therapy

Cross-references
- CAS: 239101-33-8
- PubChem: 96025582
- LigandBox: D08899
